A compound

[Properties]
* Formula: C6H12O6
* Exact mass: 180.0634
* Mol weight: 180.16

[Pathways]
* Ascorbate and aldarate metabolism (map00053)

[Classification]
* Compounds with biological roles > Carbohydrates > Monosaccharides > Aldoses
* Nucleotide sugars [br08020.html] > Monosaccharides vs nucleotides

Name of this compound: L-Gulose
KEGG compound C15923

[Comment]
* D-Gulose

[Cross-references]
* CAS: 6027-89-0
* PubChem: 47205241
* ChEBI: 37704
* PDB-CCD: GUP[PDBj] Z8H[PDBj]
* J-GLOBAL: J227.238E
